Organism: Escherichia coli K-12 MG1655
General function: plasma membrane

## Gene Ontology
Function: integral component of membrane; plasma membrane

Protein: Inner membrane protein YghQ (yghQ, b2983, UniProt Q46841)